Organism: Nitratidesulfovibrio vulgaris (strain DSM 19637 / Miyazaki F) (Desulfovibrio vulgaris)

Sub-pathway: GMP from XMP (L-Gln route)
Step 1 of 1: GMP synthase [glutamine-hydrolyzing], gene guaA (DvMF_3125), UniProt B8DNB9, EC 6.3.5.2
  XMP + L-glutamine + ATP + H2O = GMP + L-glutamate + AMP + diphosphate + 2 H(+) [RHEA:11680]
  Function: Catalyzes the synthesis of GMP from XMP.
  Evidence for the pathway: by sequence model

Pathway: GMP biosynthesis (purine metabolism) in Nitratidesulfovibrio vulgaris (strain DSM 19637 / Miyazaki F) (Desulfovibrio vulgaris).
